Caption: Suggested hypothetical model of regulation of the plant response to small fungal VCs by vascular and root tip GPT2 and PGI1 expression. According to this model, the response of plants to small fungal VCs involves mechanisms wherein signaling of both rapid thiol redox activation of photosynthesis in mesophyll cells of leaves (, ) and enhanced glycolytic or PPP activity in vascular tissues of roots play important roles. Thiol redox activation of photosynthesis promoted by small VCs increases the production of photosynthates (mainly sucrose), which are transported to vascular tissues and root tip cells and metabolized to G6P in the cytosol. This compound enters the plastid through the GPT transporters to fuel the plastid-localized glycolysis or PPP, where PGI1 participates in the metabolization of G6P. GAP produced by the PPP or glycolysis enters the MEP pathway to fuel the production of tZ, which is transported to mesophyll cells, where it initiates a cascade of reactions, leading to changes in the expression of photosynthesis-related proteins. This process guarantees a sustained high rate of photosynthesis and accelerated growth. According to this hypothetical model, VC-promoted starch overaccumulation in both WT and pgi1-2 leaves could be a consequence of the stimulation of metabolic flux through noncanonical starch biosynthetic pathway(s) (highlighted in double dashed lines) that bypass PGI1 through the transport of cytosolic hexoses (e.g. G6P and/or ADPglucose) into the chloroplasts. pPGM: plastidial phosphoglucomutase; AGP: ADPglucose pyrophosphorylase; SS: starch synthase; TPT: triose-P transporter.
Paper: Glucose-6-P/phosphate translocator2 mediates the phosphoglucose-isomerase1-independent response to microbial volatiles. Samuel Gámez-Arcas, et al. Plant Physiol. 2022 Dec;190(4):2137-2154. PMC9706466, F7
Pathway figure: Glucose-6-P/phosphate translocator2 mediates the phosphoglucose-isomerase1-independent response to microbial volatiles
